MNXR182788: TrnRxn_cpd30688

Reaction: 2,2'-piperazine-1,4-diylbisethanesulfonate (MNXM34317) [side 1] = 2,2'-piperazine-1,4-diylbisethanesulfonate (MNXM34317) [side 2]
Mass and charge balanced. Transport between compartments.
Compounds:
- 2,2'-piperazine-1,4-diylbisethanesulfonate (MNXM34317; chebi:39034), C8H16N2O6S2, charge -2, SMILES O=S(=O)([O-])CCN1CCN(CCS(=O)(=O)[O-])CC1

The same reaction in each source database:
- ModelSEED rxn39183 (TrnRxn_cpd30688): 2,2'-(1,4-Piperazinediyl)diethanesulfonic acid [inside] = 2,2'-(1,4-Piperazinediyl)diethanesulfonic acid [outside]
